Folic Acid
Mesocricetus auratus, Comparative Toxicogenomics Database, MeSH D005492

Folic Acid results in decreased activity of protein:
- NAT2 (PMID 16003948)

Folic Acid results in decreased activity of protein modified form:
- NAT2 (PMID 16003948)

Interactions in context:
- NAT2 protein results in increased acetylation of Folic Acid metabolite (PMID 15627487)
